Anticancer Mechanisms of Ginsenoside Compound K: A Review
Anticancer Mechanisms of Ginsenoside Compound K: A Review. Yu-Po Lee, et al. Diseases. 2025 May;13(5). PMC12110123, F5

Ginsenoside CK reduces the binding of SDF-1 to CXCR4, thereby inhibiting the activation of PKC-α and ERK, resulting in a decreased expression of MMP2 and MMP9 proteases downstream in the signaling pathway

Text mining of the figure suggests these Homo sapiens genes: CXCR4, MMP9, MMP2
